Drug group: Febuxostat
KEGG drug group DG02878

Class:
Cardiovascular agent
DG01503  Xanthine dehydrogenase inhibitor
Musculo-skeletal system agent
DG03130  Xanthin oxidase inhibitor

Members:
D01206  Febuxostat (JP18/USAN/INN)  <JP/US>
D11081  Febuxostat hydrate (JAN)  <JP/US>

Comment:
ATC code: M04AA03
